Candidate Homo sapiens genes, from OCR of the figure and alias matching: CCR5, CD4, CXCR4

Caption: Replication cycle of HIV: graphical depiction of the major events of the HIV replication cycle. Viral entry is mediated by binding of Env to CD4 and a co-receptor (CXCR4 or CCR5). After the viral membrane fuses with the plasma membrane the capsid and RNA genome are transported into the nucleus. The viral genome is reversed transcribed by Pol and integrates into the host genome. The host RNA polymerase transcribes RNA copies of the genome, which are exported in an unspliced form to produce Gag and Gag–Pol or various spliced forms to produce the other viral proteins. Unspliced RNA genomes are also packaged into newly formed virions. Most viral protein translation occurs in the cytoplasm, but Env gp160 is translated into the lumen of the rough ER and transported through the secretory pathway, where it is glycosylated and cleaved by furin into gp120 and gp41.
Paper: Vpr Is a VIP: HIV Vpr and Infected Macrophages Promote Viral Pathogenesis. Jay Lubow, et al. Viruses. 2020 Aug;12(8):809. PMC7472745, F1
Pathway figure: Replication cycle of HIV: graphical depiction of the major events of the HIV replication cycle
